Category: Unc-13
Organism: Homo sapiens
Source: UniProt family, family

Members (5):
1. BAIAP3, UNC13A, UNC13B, UNC13C, UNC13D